Reaction: PMF (MNXM01) [side 1] + Heme (MNXM78362) [side 1] = PMF (MNXM01) [side 2] + Heme (MNXM78362) [side 2]
Mass and charge balanced. Transport between compartments.
Compounds:
- PMF (MNXM01; mnx:PMF), H, charge 1, SMILES [H+]
- Heme (MNXM78362; seedM:cpd00028), C34H30FeN4O4, charge -2, SMILES C=CC1=C(C)C2=N/C1=C\C1=C(C)C(CCC(=O)[O-])=C3/C=C4\N=C(/C=C5/C(C)=C(C=C)/C(=C/2)N5[Fe]N13)C(C)=C4CCC(=O)[O-]

The same reaction in each source database:
- ModelSEED: Heme [outside] + H+ [outside] = Heme [inside] + H+ [inside]

Names: TRANS-RXNAVI-27033.ce.brachyexp.PROTOHEME_PROTOHEME

Source identifiers: ModelSEED rxn29788
MetaNetX MNXR179004
